Pathway figure: Brain Leukocytes as the Potential Therapeutic Target for Post-COVID-19 Brain Fog
Paper: Brain Leukocytes as the Potential Therapeutic Target for Post-COVID-19 Brain Fog. Itsuro Kazama. Neurochem Res. 2023 Mar 23 :1-5. PMC10034247, F1

Caption: Roles of mast cells and Kv1.3-channels in the activation pathway of brain leukocytes (microglia or lymphocytes) and as the targets of commonly used drugs for COVID-related brain fog. Kv1.3-channels promote calcium influx and trigger the proliferation and activation of brain macrophages (microglia) or lymphocytes. The increased cytosolic calcium concentration stimulates the phosphatase calcineurin, which de-phosphorylates the nuclear factor of activated T cells (NFAT), causing its accumulation in the nucleus and binding to the promoter region of cytokine-encoding genes. Antihistamines, statins, nonsteroidal anti-inflammatory drugs (NSAIDs), antibiotics and anti-hypertensives, which inhibit Kv1.3-channels, or antihistamines, antibiotics and corticosteroids, which stabilize mast cells, directly or indirectly suppress the activity of brain leukocytes and the subsequent immunological response
